Organism: Mus musculus
Source: iPTMnet
Note: the organism is that of the substrates

Substrates (phosphorylation sites) (1):
- Myod1 (myogenic differentiation 1): S199 (PRO); S200 (PRO); PMID 20026657

Enzyme: PR:O08911
